Target: Aminopeptidase N
Class: enzyme
Family: M1: Aminopeptidase N
Genes: human ANPEP; mouse Anpep; rat Anpep

Ligands:
- BTB07018 (inhibitor, inhibition; pKi 6.0; human; PMID 28964831)
- BTB07018 (inhibitor, inhibition; pKi 5.7; pig; PMID 28964831)
- JFD00064 (inhibitor, inhibition; pKi 5.5; pig; PMID 28964831)
- JFD00064 (inhibitor, inhibition; pKi 5.7; human; PMID 28964831)
- compound 1a [PMID: 25692029] (inhibitor, inhibition; pKi 8.5; human; PMID 25692029, 11585456)
- compound I3 [PMID: 23428964] (inhibitor, inhibition; pKi 9.7; mouse; PMID 23428964)
- compound I3 [PMID: 23428964] (inhibitor, inhibition, selective; pKi 9.5; human; PMID 23428964)
- opiorphin (inhibitor, inhibition; pIC50 5.1; human; PMID 24900367)